EC 1.1.1.321: benzil reductase [(R)-benzoin forming]

Reaction catalysed:
- (R)-benzoin + NADP(+) = benzil + NADPH + H(+)
Comments:
- The enzyme from the bacterium Xanthomonas oryzae is able to reduce enantioselectively only one of the two carbonyl groups of benzil to give optically active (R)-benzoin.
Class: Oxidoreductases (EC 1.-.-.-) > Acting on the CH-OH group of donors (EC 1.1.-.-) > With NAD(+) or NADP(+) as acceptor (EC 1.1.1.-)
Rhea reactions: (R)-benzoin + NADP(+) = benzil + NADPH + H(+) (RHEA:25964)
